MNXR122512: RXN-8835.c

Reaction: 1-chloro-4-hydroxylaminobenzene (MNXM9608) = 2-amino-5-chlorophenol (MNXM9792)
Mass and charge balanced.
Compounds:
- 1-chloro-4-hydroxylaminobenzene (MNXM9608; metacycM:CPD-9156), C6H6ClNO, charge 0, SMILES ONC1=CC=C(Cl)C=C1
- 2-amino-5-chlorophenol (MNXM9792; chebi:75051), C6H6ClNO, charge 0, SMILES NC1=CC=C(Cl)C=C1O
EC numbers: 5.4.4.1 ((hydroxyamino)benzene mutase)

The same reaction in each source database:
- MetaCyc RXN-8835: 1-chloro-4-hydroxylaminobenzene => 2-amino-5-chlorophenol
- ModelSEED rxn25182 (RXN-8835.c): 1-chloro-4-hydroxylaminobenzene = 2-amino-5-chlorophenol
